polysaccharide biosynthesis protein PelD
KEGG ortholog K21009
Symbol: pelD

## Pathways
- Biofilm formation - Pseudomonas aeruginosa (map02025)

## Genes in model organisms
- Pseudomonas aeruginosa PAO1: pelD

## References
- Friedman L and Kolter R. Genes involved in matrix formation in Pseudomonas aeruginosa PA14 biofilms. Mol Microbiol 51:675-90 (2004) doi:10.1046/j.1365-2958.2003.03877.x
